Nicotinic acetylcholine receptor activation contributes to accumulation of damaged mitochondrial DNA and leads to colony loss/failure
Adverse outcome pathway 80, AOP-Wiki. Short name: nAChR activation - colony loss 4

Events in order:
1. Molecular initiating event: Activation, Nicotinic acetylcholine receptor [molecular level]
2. Key event: Increase, Mitochondrial dysfunction [cellular level]
3. Key event: Overwhelmed, Mitochondrial DNA repair mechanisms [cellular level]
4. Key event: Accumulation, Damaged mitochondrial DNA [cellular level]
5. Key event: Accelerated, Aging [individual level]
6. Adverse outcome: Decrease, Number of worker bees [population level]
7. Adverse outcome: impaired, Hive thermoregulation [population level]
8. Adverse outcome: Death/Failure, Colony [population level]

Causal links:
- Activation, Nicotinic acetylcholine receptor -> Increase, Mitochondrial dysfunction (adjacent)
- Increase, Mitochondrial dysfunction -> Overwhelmed, Mitochondrial DNA repair mechanisms (adjacent)
- Overwhelmed, Mitochondrial DNA repair mechanisms -> Accumulation, Damaged mitochondrial DNA (adjacent)
- Accumulation, Damaged mitochondrial DNA -> Accelerated, Aging (adjacent)
- Accelerated, Aging -> Decrease, Number of worker bees (adjacent)
- Decrease, Number of worker bees -> impaired, Hive thermoregulation (adjacent)
- impaired, Hive thermoregulation -> Death/Failure, Colony (adjacent)

Taxa (evidence): Honey bee

Evidence for chemical initiation (Activation, Nicotinic acetylcholine receptor):
Text from LaLone et al. (2017) Weight of evidence evaluation of a network of adverse outcome pathways linking activaiton of the nicotinic acetylcholine receptor in honey bees to colony death. Science of the Total Environment 584-585, 751-775:
"The nicotinoids and neonicotinoids are both agonists of the nAChR
(Tomizawa and Casida, 2003); however, neonicotinoids are the primary
chemicals considered in the AOPs relevant to bees.
The potency of a nAChR agonist is dependent on the receptor subunit
composition, structurally important amino acid residues at the
binding site, and the ionization status of the chemical at physiological
pH (Tomizawa and Casida, 2003; Dani and Bertrand, 2007). For example,
nicotine is a classical vertebrate nAChR agonist; however, it has relatively
low affinity (and insecticidal activity) for the invertebrate
nAChR. Due to ionization, nicotine is poor at passing though the ion-impermeable
barrier surrounding the insect central nervous system(CNS;
Tomizawa and Casida, 2003). Conversely, non-ionizable neonicotinoids
readily translocate into the insect CNS and have high affinity for the
nAChR (e.g., Drosophila nAChR IC50 4.6 nM imidacloprid), with limited
or no binding activity to vertebrate nAChR (Tomizawa and Casida,
2003). Various studies have demonstrated that similarities and differences
in key amino acid residues in the ligand binding domain across
species can lead to structural and binding site differences that dictate
chemical interaction with the receptor (Dani and Bertrand, 2007;
Matsuda et al., 2009; Tomizawa and Casida, 2009; Jones and Sattelle,
2010; LaLone et al., 2016). Due to the intended insecticidal action of
neonicotinoids, a growing number of studies have been conducted to
evaluate potential adverse effects in non-target species such as honey
bees exposed to neonicotinoids, particularly imidacloprid, clothianidin,
and thiamethoxam. Some of the results of these studies are included
in subsequent AOP descriptions."